Calvin cycle in Rhodobacter capsulatus (Rhodopseudomonas capsulata)

Class: Carbohydrate biosynthesis

Member: Fructose-bisphosphate aldolase 2, gene cbbA, UniProt P50923, EC 4.1.2.13
  beta-D-fructose 1,6-bisphosphate = D-glyceraldehyde 3-phosphate + dihydroxyacetone phosphate [RHEA:14729]
  Cofactors: Zn(2+)
  Function: Catalyzes the aldol condensation of dihydroxyacetone phosphate (DHAP or glycerone-phosphate) with glyceraldehyde 3-phosphate (G3P) to form fructose 1,6-bisphosphate (FBP) in gluconeogenesis and the reverse reaction in glycolysis.
Member: Transketolase, gene tktA, UniProt P0CZ16, EC 2.2.1.1
  D-sedoheptulose 7-phosphate + D-glyceraldehyde 3-phosphate = aldehydo-D-ribose 5-phosphate + D-xylulose 5-phosphate [RHEA:10508]
  Cofactors: Mg(2+), Ca(2+), Mn(2+), Co(2+), thiamine diphosphate
  Function: Catalyzes the transfer of a two-carbon ketol group from a ketose donor to an aldose acceptor, via a covalent intermediate with the cofactor thiamine pyrophosphate (By similarity). Thus, catalyzes the reversible transfer of a two-carbon ketol group from sedoheptulose-7-phosphate to glyceraldehyde-3-phosphate, producing xylulose-5-phosphate and ribose-5-phosphate (By similarity).
  Evidence for the pathway: curator inference
